AGTR2: pathway-derived functional interactions
Reactome functional interaction network. Organism: Homo sapiens.

AGTR2 acts on [activation] GRB2, PIK3CA, PIK3R1, SHC1.
AGTR2 is acted on by [activation] GRK2.
AGTR2 is functionally linked, without direction, to [same complex, same reaction] CCL11, EDN1.
AGTR2 is functionally linked, without direction, to [same complex, shared input] AGT, CCL4, F2, FLJ00404, GNAI1, GNAI2, GNAI3, GNAT3, GNB1, GNG2.
AGTR2 is functionally linked, without direction, to [same complex] GNAS, GNGT1.
AGTR2 is inhibited by (-) [inhibition] GPSM1, GPSM3.